Actin Cytoskeleton Dynamics and Type I IFN-Mediated Immune Response: A Dangerous Liaison in Cancer?
Actin Cytoskeleton Dynamics and Type I IFN-Mediated Immune Response: A Dangerous Liaison in Cancer?. Paola Trono, et al. Biology (Basel). 2021 Sep;10(9):913. PMC8469949, F1

Schematic representation of IFN-I signaling in infection and cancer. (1) The stimulation of surface, cytosolic, and endosomal pattern recognition receptors (PRRs), by pathogen-associated molecular patterns (PAMPs) during infection or by damage-associated molecular patterns (DAMPs) in cancer, induces IFN-I production. Upon activation, Toll-like receptors (TLRs) signals through TRIF and MyD88, RIG-I-like receptor (RLRs) and NOD-like receptors (NLRs) through MAVS, whereas DNA sensors engage STING. All of these adaptor molecules activate IKKε/TBK1 kinase complex, which in turn triggers the activation of transcription factors IRF3/7 and NF-κB, leading to the production of IFN-α and IFN-β. (2) Once released from infected or cancerous cells, IFN-α and IFN-β act in an autocrine, paracrine, and systemic manner by binding the heterodimeric receptor IFNAR1-2, which in turn activates JAK/STAT pathway leading to the transcription of multiple IFN-stimulated genes (ISGs).

Automatic matches of the figure's words to Homo sapiens gene names (unchecked): MYD88, MAVS, TBK1, IRF3, IRF7, IFNAR1, IFNAR2, STAT1, JAK1, STAT2
Automatic matches of the figure's words to Mus musculus gene names (unchecked): Myd88, Mavs, Tbk1, Irf3, Irf7, Ifna, Ifnar1, Ifnar2, Stat1, Jak1, Stat2
